Reaction: [(4S)-4-(5,5-dimethylcyclohex-1-en-1-yl)-cyclohex-1-en-1-yl]methanol (MNXM10484) + NADP(+) (MNXM5) + H2O (WATER) = H(+) (MNXM1) + (S)-beta-macrocarpene (MNXM4209) + O2 (MNXM735438) + NADPH (MNXM738702)
Mass and charge balanced.

The same reaction in each source database:
- ModelSEED: NADPH + O2 + H+ + (S)-beta-Macrocarpene = H2O + NADP + [4-(5,5-dimethylcyclohex-1-en-1-yl)-cyclohex-1-en-1-yl] methanol

Names: RXN-12656.c
EC numbers: 1.14.13.-
Source identifiers: ModelSEED rxn23084
MetaNetX MNXR176477
